Reaction: neopentalenolactone F (MNXM12451) = neopentalenoketolactone (MNXM19842)
Mass and charge balanced.
Compounds:
- neopentalenolactone F (MNXM12451; metacycM:CPD-13624), C15H17O5, charge -1, SMILES CC1(C)CC2C=C(C(=O)[O-])[C@@H]3CC(=O)O[C@]4(CO4)[C@]23C1
- neopentalenoketolactone (MNXM19842; metacycM:CPDMETA-13642), C15H17O5, charge -1, SMILES CC1(C)CC2C=C(C(=O)[O-])[C@@H]3CC(=O)OCC(=O)[C@]23C1

The same reaction in each source database:
- MetaCyc: neopentalenolactone F => neopentalenoketolactone
- ModelSEED: neopentalenolactone F = neopentalenoketolactone

Names: RXN-12664.c

Source identifiers: MetaCyc RXN-12664, ModelSEED rxn23092
MetaNetX MNXR117684
